One subsystem of iDPM21RW: Model of Dolosigranulum pigrum 83VPs KB5 (BioModels MODEL2012220003), a genome-scale metabolic model of Dolosigranulum pigrum: 55 reactions and 33 genes.

1. 2',3'-cyclic-nucleotide phosphodiesterase (UMP) (periplasm), EC 3.1.4.16
   2',3'-Cyclic UMP + H2O → 3'-UMP + H+  (periplasm)
   Genes: WP_143333159.1

2. 3'-nucleotidase (UMP) (periplasm), EC 3.1.3.6
   3'-UMP + H2O → Phosphate + Uridine  (periplasm)
   Genes: WP_143333159.1

3. 2',3'-cyclic-nucleotide phosphodiesterase (CMP) (periplasm), EC 3.1.4.16
   2',3'-Cyclic CMP + H2O → 3'-cmp + H+  (periplasm)
   Genes: WP_143333159.1

4. 3'-nucleotidase (CMP) (periplasm), EC 3.1.3.6
   3'-cmp + H2O → Cytidine + Phosphate  (periplasm)
   Genes: WP_143333159.1

5. 3  nucleotidase  3  UMP, EC 3.1.3.6
   H2O + 3'-UMP → Phosphate + Uridine  (cytosol)
   Genes: WP_143333026.1

6. Pyrimidine-nucleoside phosphorylase (uracil), EC 2.4.2.2, 2.4.2.3
   Phosphate + Uridine ⇌ Alpha-D-Ribose 1-phosphate + Uracil  (cytosol)
   Genes: WP_143333671.1

7. Pyrimidine-nucleoside phosphorylase (cytosine), EC 2.4.2.2
   Cytosine + Alpha-D-Ribose 1-phosphate → Cytidine + Phosphate  (cytosol)
   Genes: WP_143333671.1

8. Cytidine deaminase, EC 3.5.4.5
   Cytidine + H+ + H2O → Ammonium + Uridine  (cytosol)
   Genes: WP_143333425.1

9. Uridine hydrolase, EC 3.2.2.3
   H2O + Uridine → D-Ribose + Uracil  (cytosol)
   Genes: WP_143333116.1

10. Deoxyuridine phosphorylase, EC 2.4.2.4, 2.4.2.2, 2.4.2.3, 2.4.2.1
   Deoxyuridine + Phosphate ⇌ 2-Deoxy-D-ribose 1-phosphate + Uracil  (cytosol)
   Genes: WP_004636113.1 or WP_143333671.1

11. Thymidine phosphorylase, EC 2.4.2.4, 2.4.2.2
   Phosphate + Thymidine ⇌ 2-Deoxy-D-ribose 1-phosphate + Thymine  (cytosol)
   Genes: WP_143333671.1

12. 5-Methylcytosine aminohydrolase, EC 3.5.4.1
   H+ + H2O + 5-Methylcytosine ⇌ Ammonium + Thymine  (cytosol)
   Genes: WP_143333690.1

13. Uracil phosphoribosyltransferase, EC 2.4.2.9
   5-Phospho-alpha-D-ribose 1-diphosphate + Uracil → Diphosphate + UMP  (cytosol)
   Genes: WP_112778939.1

14. 5'-nucleotidase (UMP), EC 3.1.3.5
   H2O + UMP → Phosphate + Uridine  (cytosol)
   Genes: WP_143333026.1

15. Uridine kinase  ATPUridine, EC 2.7.1.213, 2.7.1.48
   ATP + Uridine → ADP + H+ + UMP  (cytosol)
   Genes: WP_004636759.1

16. UMP kinase, EC 2.7.4.14, 2.7.4.22, 2.7.4.4
   ATP + UMP ⇌ ADP + UDP  (cytosol)
   Genes: WP_112767974.1 or WP_112778881.1

17. Uridine kinase (GTP:Uridine), EC 2.7.1.48
   GTP + Uridine → GDP + H+ + UMP  (cytosol)
   Genes: WP_004636759.1

18. Uridine kinase (ITP:Uridine), EC 2.7.1.48
   ITP + Uridine → H+ + IDP + UMP  (cytosol)
   Genes: WP_004636759.1

19. Cytidine hydrolase, EC 3.2.2.3, 3.2.2.8
   Cytidine + H2O → Cytosine + D-Ribose  (cytosol)
   Genes: WP_143333116.1

20. Cytosine deaminase, EC 3.5.4.1
   Cytosine + H+ + H2O → Ammonium + Uracil  (cytosol)
   Genes: WP_143332955.1 or WP_143332956.1 or WP_143333690.1

21. ATP:cytidine 5'-phosphotransferase, EC 2.7.1.213, 2.7.1.48
   ATP + Cytidine → ADP + CMP + H+  (cytosol)
   Genes: WP_004636759.1

22. Cytidine kinase (GTP), EC 2.7.1.213, 2.7.1.48
   Cytidine + GTP → CMP + GDP + H+  (cytosol)
   Genes: WP_004636759.1

23. ITP:cytidine 5'-phosphotransferase, EC 2.7.1.48
   Cytidine + ITP → CMP + H+ + IDP  (cytosol)
   Genes: WP_004636759.1

24. 3  nucleotidase  3  cMP, EC 3.1.3.6
   H2O + 3'-cmp → Cytidine + Phosphate  (cytosol)
   Genes: WP_143333026.1

25. Aspartate carbamoyltransferase, EC 2.1.3.2
   L-Aspartate + Carbamoyl phosphate → N-Carbamoyl-L-aspartate + H+ + Phosphate  (cytosol)
   Genes: WP_111950788.1

26. Dihydroorotase, EC 3.5.2.3
   (S)-Dihydroorotate + H2O ⇌ N-Carbamoyl-L-aspartate + H+  (cytosol)
   Genes: WP_143333702.1

27. Cytidylate kinase (CMP), EC 2.7.4.14, 2.7.4.25
   ATP + CMP ⇌ ADP + CDP  (cytosol)
   Genes: WP_112778881.1

28. Ribonucleoside-diphosphate reductase (CDP), EC 1.17.4.1
   CDP + Reduced thioredoxin → DCDP + H2O + Oxidized thioredoxin  (cytosol)
   Genes: WP_004635878.1 or WP_040377069.1 or (WP_004635429.1 and WP_143333802.1) or (WP_004635433.1 and WP_143333802.1)

29. Cytidylate kinase (dCMP), EC 2.7.4.14, 2.7.4.25, 2.7.4.13
   ATP + DCMP ⇌ ADP + DCDP  (cytosol)
   Genes: WP_112778881.1

30. Nucleoside-diphosphate kinase (ATP:UDP), EC 2.7.4.6
   ATP + UDP ⇌ ADP + UTP  (cytosol)

31. CTP synthase  NH3, EC 6.3.4.2
   ATP + Ammonium + UTP → ADP + CTP + 2 H+ + Phosphate  (cytosol)
   Genes: WP_143333107.1

32. Nucleoside-triphosphatase (CTP), EC 3.6.1.5, 3.6.1.15
   CTP + H2O → CDP + H+ + Phosphate  (cytosol)
   Genes: WP_143333288.1

33. Nucleoside triphosphate pyrophosphorylase (ctp), EC 3.6.1.65, 3.6.1.8, 3.6.1.9
   CTP + H2O → CMP + H+ + Diphosphate  (cytosol)
   Genes: WP_143333176.1

34. Ribonucleoside triphosphate reductase  CTP, EC 1.17.4.2
   CTP + Reduced thioredoxin → DCTP + H2O + Oxidized thioredoxin  (cytosol)
   Genes: WP_143333860.1

35. Nucleoside triphosphate pyrophosphorylase (dctp), EC 3.6.1.65, 3.6.1.9, 3.6.1.12
   DCTP + H2O → DCMP + H+ + Diphosphate  (cytosol)
   Genes: WP_143333176.1

36. 5'-nucleotidase (dCMP), EC 3.1.3.89, 3.1.3.5
   DCMP + H2O → Deoxycytidine + Phosphate  (cytosol)
   Genes: WP_112788087.1 or WP_143333026.1

37. Deoxycytidine kinase, EC 2.7.1.145, 2.7.1.74, 2.7.1.213
   ATP + Deoxycytidine → ADP + DCMP + H+  (cytosol)
   Genes: WP_040376958.1

38. Deoxycytidine deaminase, EC 3.5.4.5
   Deoxycytidine + H+ + H2O → Deoxyuridine + Ammonium  (cytosol)
   Genes: WP_143333425.1

39. Deoxyuridine kinase (ATP:Deoxyuridine), EC 2.7.1.145, 2.7.1.21
   ATP + Deoxyuridine → ADP + DUMP + H+  (cytosol)
   Genes: WP_143333684.1

40. 5'-nucleotidase (dUMP), EC 3.1.3.89, 3.1.3.5
   DUMP + H2O → Deoxyuridine + Phosphate  (cytosol)
   Genes: WP_112788087.1 or WP_143333026.1

41. Thymidylate synthase, EC 2.1.1.45
   DUMP + 5,10-Methylenetetrahydrofolate → 7,8-Dihydrofolate + DTMP  (cytosol)
   Genes: WP_112787143.1 or WP_143333389.1

42. DTMP kinase, EC 2.7.4.9, 2.7.4.13, 2.7.4.12
   ATP + DTMP ⇌ ADP + DTDP  (cytosol)
   Genes: WP_143333075.1

43. Nucleoside-diphosphate kinase (ATP:dTDP), EC 2.7.4.6
   ATP + DTDP ⇌ ADP + DTTP  (cytosol)

44. Nucleoside triphosphate pyrophosphorylase (dttp), EC 3.6.1.9, 3.6.1.19
   DTTP + H2O → DTMP + H+ + Diphosphate  (cytosol)
   Genes: WP_143333176.1

45. 5'-nucleotidase (dTMP), EC 3.1.3.35, 3.1.3.89, 3.1.3.5
   DTMP + H2O → Phosphate + Thymidine  (cytosol)
   Genes: WP_112788087.1 or WP_143333026.1

46. Thymidine kinase (ATP:thymidine), EC 2.7.1.145, 2.7.1.21
   ATP + Thymidine → ADP + DTMP + H+  (cytosol)
   Genes: WP_143333684.1

47. Uridylate kinase (dUMP), EC 2.7.4.9, 2.7.4.13, 2.7.4.4
   ATP + DUMP ⇌ ADP + DUDP  (cytosol)
   Genes: WP_112767974.1 or WP_112778881.1 or WP_143333075.1

48. CTP synthase (glutamine), EC 6.3.4.2
   ATP + L-Glutamine + H2O + UTP → ADP + CTP + L-Glutamate + 2 H+ + Phosphate  (cytosol)
   Genes: WP_143333107.1

49. Nucleoside triphosphate pyrophosphorylase (utp), EC 3.6.1.8, 3.6.1.9
   H2O + UTP → H+ + Diphosphate + UMP  (cytosol)
   Genes: WP_143333176.1

50. Ribonucleoside triphosphate reductase  UTP, EC 1.17.4.2
   Reduced thioredoxin + UTP → DUTP + H2O + Oxidized thioredoxin  (cytosol)
   Genes: WP_143333860.1

51. DUTP diphosphatase, EC 3.6.1.9, 3.6.1.23, 3.6.1.-
   DUTP + H2O → DUMP + H+ + Diphosphate  (cytosol)
   Genes: WP_143332994.1

52. 5'-nucleotidase (CMP), EC 3.1.3.5, 3.1.3.91
   CMP + H2O → Cytidine + Phosphate  (cytosol)
   Genes: WP_143333026.1

53. Orotidine-5'-phosphate decarboxylase, EC 4.1.1.23
   H+ + Orotidine 5'-phosphate → CO2 + UMP  (cytosol)
   Genes: WP_004636878.1

54. Orotate phosphoribosyltransferase, EC 2.4.2.10
   Orotidine 5'-phosphate + Diphosphate ⇌ Orotate + 5-Phospho-alpha-D-ribose 1-diphosphate  (cytosol)
   Genes: WP_143333703.1

55. Ribonucleoside-diphosphate reductase (UDP), EC 1.17.4.1
   Reduced thioredoxin + UDP → DUDP + H2O + Oxidized thioredoxin  (cytosol)
   Genes: WP_004635433.1 or WP_004635878.1 or WP_040377069.1 or (WP_004635429.1 and WP_143333802.1)

Subsystem: Pyrimidine metabolism - Dolosigranulum pigrum